Causal activity model. Organism: Mus musculus.

1. activity of Caln1 [mutant phenotype: PMID 37355986]
   is causally upstream of or within step 2 (Golgi organization) [mutant phenotype: PMID 37355986]

2. Golgi organization
   occurs in: dendrite [PMID 37355986]

3. activity of Caln1 [mutant phenotype: PMID 37355986]
   is causally upstream of or within step 4 (gene expression) [mutant phenotype: PMID 37355986]

4. gene expression
   occurs in: dendrite [PMID 37355986]

5. activity of Caln1 [mutant phenotype: PMID 37355986]
   is causally upstream of or within step 6 (long-term synaptic potentiation) [mutant phenotype: PMID 37355986]

6. long-term synaptic potentiation
   occurs in: synapse [PMID 37355986]

7. activity of Caln1 [mutant phenotype: PMID 37355986]
   is causally upstream of or within step 8 (protein sialylation) [mutant phenotype: PMID 37355986]

8. protein sialylation
   input: Ncam1 [PMID 37355986]
   occurs in: dendrite [PMID 37355986]
Other statements:
- Caln1 (located in postsynaptic density) [mutant phenotype: PMID 37355986]

Gene products: Caln1, Ncam1

Model: Caln1 mouse PMID:37355986